One subsystem of OptFlux repository model iBif452, a genome-scale metabolic model of an organism that the file does not name: 9 reactions and 9 genes.

1. acetate kinase, EC 2.7.2.1
   ATP_C10H16N5O13P3 + Acetate_C2H4O2 <=> ADP_C10H15N5O10P2 + Acetyl phosphate_C2H5O5P  (cytosol)
   Genes: BIFADO_01328

2. phosphotransacetylase, EC 2.3.1.8
   Phosphate_H3O4P + Acetyl-CoA_C23H38N7O17P3S <=> Acetyl phosphate_C2H5O5P + Coenzyme A_C21H36N7O16P3S  (cytosol)
   Genes: BIFADO_01329

3. acetaldehyde dehydrogenase (acetylating), EC 1.2.1.10
   NAD+_C21H27N7O14P2 + Acetaldehyde_C2H4O + Coenzyme A_C21H36N7O16P3S <=> H+ + NADH_C21H29N7O14P2 + Acetyl-CoA_C23H38N7O17P3S  (cytosol)
   Genes: BIFADO_00569

4. L-lactate dehydrogenase, EC 1.1.1.27
   L-Lactate_C3H5O3 + NAD+_C21H27N7O14P2 <=> H+ + NADH_C21H29N7O14P2 + Pyruvate_C3H4O3  (cytosol)
   Genes: BIFADO_02218

5. pyruvate dehydrogenase, EC 1.2.1, 1.2.1.51, 1.2.4.1
   NAD+_C21H27N7O14P2 + Pyruvate_C3H4O3 + Coenzyme A_C21H36N7O16P3S <=> CO2_CO2 + NADH_C21H29N7O14P2 + Acetyl-CoA_C23H38N7O17P3S  (cytosol)
   Genes: BIFADO_01971

6. lacaldehyde reductase (R-propane-1,2-diol forming), EC 1.1.1.77
   H+ + NADH_C21H29N7O14P2 + D-Lactaldehyde_C3H6O2 <=> NAD+_C21H27N7O14P2 + (R)-Propane-1,2-diol_C3H8O2  (cytosol)
   Genes: BIFADO_00662

7. phosphoenolpyruvate carboxylase, EC 4.1.1.31
   H2O_H2O + CO2_CO2 + Phosphoenolpyruvate_C3H5O6P => H+ + Phosphate_H3O4P + Oxaloacetate_C4H4O5  (cytosol)
   Genes: BIFADO_00174

8. pyruvate formate lyase, EC 2.3.1.54
   Pyruvate_C3H4O3 + Coenzyme A_C21H36N7O16P3S => Formate_CH2O2 + Acetyl-CoA_C23H38N7O17P3S  (cytosol)
   Genes: BIFADO_02023

9. hydroxyacylglutathione hydrolase, EC 3.1.2.6
   H2O_H2O + (R)-S-Lactoylglutathione_C13H20N3O8S => H+ + D-Lactate_C3H5O3 + Reduced glutathione_C10H17N3O6S  (cytosol)
   Genes: BIFADO_01101

Genes: BIFADO_00569, BIFADO_01328, BIFADO_02218, BIFADO_02023, BIFADO_01329, BIFADO_00174, BIFADO_01971, BIFADO_00662, BIFADO_01101

Subsystem: Pyruvate